LARP4 protein (gene LARP4, UniProt A7MB26, BMDBP01693)

Organism: Bos taurus
Type: enzyme
General function: Involved in nucleic acid binding

Associated metabolites
trans-Aconitic acid